Organism: Vibrio vulnificus (strain YJ016)

Member: 4-hydroxybenzoate octaprenyltransferase, gene ubiA (VV0121), UniProt Q7MQ87, EC 2.5.1.39
  all-trans-octaprenyl diphosphate + 4-hydroxybenzoate = 4-hydroxy-3-(all-trans-octaprenyl)benzoate + diphosphate [RHEA:27782]
  Cofactors: Mg(2+)
  Location: Cell inner membrane; Multi-pass membrane protein
  Evidence for the pathway: by sequence model
Member: Probable chorismate pyruvate-lyase, gene ubiC (VV0120), UniProt Q7MQ88, EC 4.1.3.40
  chorismate = 4-hydroxybenzoate + pyruvate [RHEA:16505]
  Location: Cytoplasm
  Function: Removes the pyruvyl group from chorismate, with concomitant aromatization of the ring, to provide 4-hydroxybenzoate (4HB) for the ubiquinone pathway.
  Evidence for the pathway: by sequence model
Member: 3-octaprenyl-4-hydroxybenzoate carboxy-lyase, gene ubiD (VV3179), UniProt Q7MGQ1, EC 4.1.1.-
  Cofactors: a divalent metal cation
  Location: Cell membrane; Peripheral membrane protein
  Function: Catalyzes the decarboxylation of 3-octaprenyl-4-hydroxy benzoate to 2-octaprenylphenol.
Member: Ubiquinone/menaquinone biosynthesis C-methyltransferase UbiE, gene ubiE (VV0177), UniProt Q7MQ33, EC 2.1.1.163, 2.1.1.201
  a 2-demethylmenaquinol + S-adenosyl-L-methionine = a menaquinol + S-adenosyl-L-homocysteine + H(+) [RHEA:42640]
  a 2-methoxy-6-(all-trans-polyprenyl)benzene-1,4-diol + S-adenosyl-L-methionine = a 5-methoxy-2-methyl-3-(all-trans-polyprenyl)benzene-1,4-diol + S-adenosyl-L-homocysteine + H(+) [RHEA:28286]
  Evidence for the pathway: by sequence model
Member: Ubiquinone biosynthesis O-methyltransferase, gene ubiG (VV1246), UniProt Q7MM27, EC 2.1.1.222, 2.1.1.64
  a 3-demethylubiquinol + S-adenosyl-L-methionine = a ubiquinol + S-adenosyl-L-homocysteine + H(+) [RHEA:44380]
  a 3-(all-trans-polyprenyl)benzene-1,2-diol + S-adenosyl-L-methionine = a 2-methoxy-6-(all-trans-polyprenyl)phenol + S-adenosyl-L-homocysteine + H(+) [RHEA:31411]
  Evidence for the pathway: by sequence model
Regulator: Probable protein kinase UbiB, gene ubiB (VV0179), UniProt Q7MQ31, EC 2.7.-.-
  Location: Cell inner membrane; Multi-pass membrane protein
  Function: Is probably a protein kinase regulator of UbiI activity which is involved in aerobic coenzyme Q (ubiquinone) biosynthesis.

Pathway: ubiquinone biosynthesis (cofactor biosynthesis) in Vibrio vulnificus (strain YJ016).
